Olfr256 (MGI:MGI:3030090)
Organism: Mus musculus
Type: Gene Ontology causal activity model

Annotated activities:
- Olfr256 acts causally upstream of or within G protein-coupled receptor signaling pathway [sequence alignment: PMID 14611657]
- Olfr256 acts causally upstream of or within sensory perception of smell [sequence alignment: PMID 14611657]
- Olfr256 has olfactory receptor activity [sequence alignment: PMID 14611657]
Other statements:
- Olfr256 (located in membrane) [sequence alignment: PMID 14611657]